Caption: Functional characterization of the alternative photosynthetic pathways involved in ATP/NADPH balancing and photoenergy dissipation. The LEF pathway (PSII, PQ pool, CytBF, PSI, and FNR), the ATPase, and the Calvin cycle are shown in green. The final products from LEF and photophosphorylation [reduced ferrodoxin (Fdrd), NADPH, and ATP] are shown in blue. The high and low light-yield pathways and their electron donors are shown with red and yellow boxes, respectively. Furthermore, the alternative pathways were color-coded based as shown based on their contribution to the ATP/NADPH ratio, the mechanism of dissipation, and by dependence on O2 availability.
Paper: Detailing the optimality of photosynthesis in cyanobacteria through systems biology analysis. Juan Nogales, et al. Proc Natl Acad Sci U S A. 2012 Feb 14;109(7):2678-2683. PMC3289291, F2
Pathway figure: Functional characterization of the alternative photosynthetic pathways involved in ATP/NADPH balancing and photoenergy dissipation
